Retinoic acid receptor, alpha (gene RARA, UniProt Q58DG3, BMDBP01881)

Organism: Bos taurus
Type: enzyme
General function: Involved in retinoic acid receptor activity

Associated metabolites
Retinoic acid; 9-cis-Retinoic acid; Retinoyl b-glucuronide; 13-cis-Retinoic acid